Zfp592 (MGI:MGI:2443541)
GO-CAM causal activity model. Organism: Mus musculus.

Annotated activities:
- Zfp592 has PH domain binding [physical interaction: PMID 9813005]
- Zfp592 has insulin receptor substrate binding [physical interaction: PMID 9813005]
- Zfp592 acts causally upstream of or within regulation of peptidyl-tyrosine phosphorylation (input Irs2) [direct assay: PMID 9813005]
- Zfp592 acts causally upstream of or within negative regulation of insulin receptor signaling pathway [direct assay: PMID 9813005]
- Zfp592 has protein binding; input Hesx1 [physical interaction: PMID 17931718]